Caption: Proposed biosynthetic pathway to nodoraside A (3) and nodoraside B (4)
Paper: Heterologous expression of an in planta-upregulated gene cluster in the wheat pathogen Parastagonospora nodorum establishes the biosynthesis of methylene-bridged depsides. Hera T. Nguyen, et al. Chem Sci. 2025 Oct 15;16(46). PMC12536308, F6
Pathway figure: Proposed biosynthetic pathway to nodoraside A (3) and nodoraside B (4)
